Pathway figure: Tau Acts as a Mediator for Alzheimer's Disease-Related Synaptic Deficits
Paper: Tau Acts as a Mediator for Alzheimer's Disease-Related Synaptic Deficits. Dezhi Liao, et al. Eur J Neurosci. ;39(7):1202-1213. PMC3983570, Figure 3
Possible Homo sapiens genes, matched automatically to the figure's text: BACE1, GSK3B, CDK5, FYN

Caption: Red arrows denote the classical Aβ-tau cascade (Pathway 1). GSK3β affects both tau phosphorylation and Aβ production. Blue arrows denote addition roles of presenillin (Pathway 2). Purple arrows denote the recently characterized Aβ-PrPC-Fyn pathway (Pathway 3). Green and orange arrows denote the dual roles of tau. It may bring Fyn to dendritic spines to allow Aβ-induced neurotoxicity (Pathway 4) or directly impair synaptic function (Pathway 5). Other cellular events such as ER stress, AMPK activation and spastin activation may also be involved. Aβ may also affect neuronal circuits by modulating inhibitory synaptic transmission ().
